Organism: Homo sapiens
Source: UniProt location, location

Members (30):
AFAP1L1, AMOTL2, ARAP1, ARHGEF5, CTTN, DBNL, DNM2, DOCK5, ERC1, FERMT3, FLII, FLNA, HNRNPK, LPXN, NOS1AP, PALLD, PHLDB2, PLEC, PTPN12, RHOU, SCIN, SH3GL1, SH3PXD2A, SH3PXD2B, SPATA13, SVIL, TJP1, TNS3, VCL, WDR1

Category: Podosome